Kluyveromyces_marxianus-GEM: Ascorbate and aldarate metabolism
Organism: Kluyveromyces marxianus
3 reactions and 2 genes.

1. ascorbate[c]<=>L-xylo-hexulonolactone[c], EC 1.1.3.8
   ascorbate ⇌ L-xylo-hexulonolactone  (cytoplasm)
   Genes: ALO1 [KLMA_70261]

2. L-gulono-1,4-lactone:oxygen 2-oxidoreductase, EC 1.1.3.8
   L-gulono-1,4-lactone + oxygen ⇌ hydrogen peroxide + L-xylo-hexulonolactone  (cytoplasm)
   Genes: ALO1 [KLMA_70261]

3. myo-Inositol:oxygen oxidoreductase, EC 1.13.99.1
   myo-inositol + oxygen → D-glucuronate + H2O  (cytoplasm)
   Genes: MIOX5 [KLMA_20050]

Genes: ALO1, MIOX5